# Lonapegsomatropin (USAN/INN)
KEGG drug D11486
Also called: Lonapegsomatropin (genetical recombination) (JAN); Lonapegsomatropin-tcgd; Skytrofa (TN)

Properties
Type: Peptide
Sequence: FPTIPLSRLF DNAMLRAHRL HQLAFDTYQE FEEAYIPKEQ KYSFLQNPQT SLCFSESIPT PSNREETQQK SNLELLRISL LLIQSWLEPV QFLRSVFANS LVYGASDSNV YDLLKDLEEG IQTLMGRLED GSPRTGQIFK QTYSKFDTNS HNDDALLKNY GLLYCFRKDM DKVETFLRIV QCRSVEGSCG F (Disulfide bridge: 53-165, 182-189) (Major peglation sites: K38, K41, K70, K140, K145, K158, K168, K172)

Efficacy
Growth hormone (GH) receptor agonist

Diseases
Growth hormone deficiency

Targets
GHR

Pathways of the targets
Neuroactive ligand-receptor interaction (hsa04080)
Growth hormone synthesis, secretion and action (hsa04935)

Networks
GHRH-GH-IGF signaling (nt06324)

Class
Hormonal agent
DG03170  Growth hormone receptor agonist

Classification
Anatomical Therapeutic Chemical (ATC) classification > H SYSTEMIC HORMONAL PREPARATIONS, EXCL. SEX HORMONES AND INSULINS > H01 PITUITARY AND HYPOTHALAMIC HORMONES AND ANALOGUES > H01A ANTERIOR PITUITARY LOBE HORMONES AND ANALOGUES > H01AC Somatropin and somatropin agonists > H01AC09 Lonapegsomatropin
USP drug classification > Hormonal Agents, Stimulant/Replacement/Modifying (Pituitary) > Lonapegsomatropin
Drug groups > Hormonal agent > DG03170  Growth hormone receptor agonist
Target-based classification of drugs > Cytokines and receptors > Cytokine receptors > CSF and other factor receptors > GHR
New drug approvals in the USA [br08319.html] > New molecular entities and new therapeutic biological products
New drug approvals in the USA, Europe and Japan [br08328.html] > Approval dates by FDA, EMA and PMDA

Comment
Treatment of growth hormone deficiency
ATC code: H01AC09
Product: D11486<US>

Cross-references
CAS: 1934255-39-6
PubChem: 384585462
